Possible Homo sapiens genes, matched automatically to the figure's text: CXCR4, CXCL12, CD34, VEGFD, VEGFB, PGF, VEGFA, VEGFC

Caption: Sitagliptin stimulates endothelial progenitor cells to induce endothelialization in the aneurysmal neck through the SDF-1/CXCR4/NRF2 signaling pathway.
Paper: Sitagliptin Stimulates Endothelial Progenitor Cells to Induce Endothelialization in Aneurysm Necks Through the SDF-1/CXCR4/NRF2 Signaling Pathway. Guo Yu, et al. Front Endocrinol (Lausanne). 2019;10:823. PMC6988800, F8
Pathway figure: Sitagliptin stimulates endothelial progenitor cells to induce endothelialization in the aneurysmal neck through the SDF-1/CXCR4/NRF2 signaling pathway
